Caption: Root inputs and key outputs selected for Reactome pathway ‘Signaling by ERBB2’. Root inputs are circled orange, with double border if they are in Cancer Gene Census list. Key outputs are circled purple. If root inputs are not directly shown in the diagram they have been redrawn and connected with the root complex/set.
Paper: Evaluating the predictive accuracy of curated biological pathways in a public knowledgebase. Adam J Wright, et al. Database (Oxford). 2022;2022:baac009. PMC9216552, F1
Pathway figure: Evaluating the predictive accuracy of curated biological pathways in a public knowledgebase
